An overview of oncogenic KRAS-driven RAF/MEK/ERK and PI3K/PDK1/AKT signalling networks in pancreatic cancer
Oncogenic KRAS signalling in pancreatic cancer. S Eser, et al. Br J Cancer. 2014 Aug 26;111(5):817-822. PMC4150259, F1

An overview of oncogenic KRAS-driven RAF/MEK/ERK and PI3K/PDK1/AKT signalling networks in pancreatic cancer. Mutationally activated oncogenic KRAS engages the PI3K-PDK1-AKT pathway to drive cancer initiation, progression and maintenance. Additionally, activated KRAS signals through the canonical mitogen-activated protein kinase pathway via RAF-MEK1/2-ERK1/2. KRAS activity is enhanced by positive feedback activation of the epidermal growth factor receptor (EGFR) and possibly by other receptor tyrosine kinases (RTKs) that are engaged by autocrine and paracrine stimuli. Negative feedback loops and inhibitory as well as activating cross-signalling exist at various levels. Activating pro-tumourigenic signalling connections are depicted as arrows in green; inhibitory anti-tumourigenic pathways are shown as solid lines headed by a vertical line in red. Arrows in red depict activating anti-tumourigenic feedback loops. The asterisk (KRAS*) represents the mutational activation of KRAS.

Text mining of the figure suggests these Homo sapiens genes: EGF, EGFR, PTEN, KRAS, PDK1, MTOR
